Curated chemical-gene interactions, Comparative Toxicogenomics Database
Organism: organism not stated

The compound results in decreased activity of protein:
- FLT1, FLT3, FLT4, KIT, PDGFRB (PMID 20616376)
- BRAF (PMID 21128601)
- KDR (PMID 16940797)
- RAF1 (PMID 21341678)

The compound results in decreased expression of protein:
- BIRC5, CCND1, MCL1 (PMID 21750559)

The compound affects the activity of protein:
- FLT4, KDR, PDGFRB (PMID 18808443)

The compound results in decreased expression of:
- BIRC3, MCL1 (PMID 21750559)

The compound binds to protein:
- CSF1R (PMID 20045709)

The compound results in decreased phosphorylation of protein:
- STAT3 (PMID 21750559)

The compound results in increased susceptibility to protein:
- TNFSF10 (PMID 21750559)

Interactions in context:
- the compound binds to and results in decreased activity of BRAF protein (PMID 16940797)
- [the compound co-treated with Vorinostat] results in decreased expression of CFLAR protein modified form (PMID 18787411)
- CYP1A1 protein results in increased reduction of the compound analog (PMID 25489883)
- CYP2B6 protein results in increased reduction of the compound analog (PMID 25489883)
- CYP3A4 protein results in increased metabolism of the compound (PMID 25489883)
- [the compound results in decreased phosphorylation of STAT3 protein] which results in increased susceptibility to TNFSF10 protein (PMID 21750559)

Effects on cell and tissue processes:
- [[the compound results in decreased phosphorylation of STAT3 protein] which results in increased susceptibility to TNFSF10 protein] which results in increased apoptotic process, in Liver (PMID 21750559)
- CFLAR protein modified form inhibits the reaction [[the compound co-treated with Vorinostat] results in increased cell death], in Fibroblasts, Cell Line, Transformed (PMID 18787411)
- EIF2A protein modified form promotes the reaction [[the compound co-treated with Vorinostat] results in increased cell death], in Fibroblasts, Cell Line, Transformed (PMID 18787411)
- [the compound co-treated with Vorinostat] results in increased cell death, in Fibroblasts, Cell Line, Transformed (PMID 18787411)
- [the compound results in increased susceptibility to TNFSF10 protein] which results in increased cell death (PMID 21750559)
- the compound results in decreased cell population proliferation, in Cell Line, Tumor (PMID 18808443)
- the compound results in increased negative regulation of protein tyrosine kinase activity (PMID 33271325)
- the compound results in increased negative regulation of vascular endothelial growth factor receptor signaling pathway (PMID 33271325)
- the compound affects response to platelet-derived growth factor (PMID 24321339)

Compound: Sorafenib (MeSH D000077157)
